Curated chemical-gene interactions, Comparative Toxicogenomics Database (part 25 of 41)
Organism: Mus musculus

- 3,4,3',4'-tetrachlorobiphenyl inhibits the reaction [the compound results in increased expression of SLC2A9 mRNA] (PMID 19467301)
- Cadmium promotes the reaction [the compound results in increased expression of SLC30A1 mRNA] (PMID 34875320)
- 3,4,3',4'-tetrachlorobiphenyl inhibits the reaction [the compound results in increased expression of SLC31A1 mRNA] (PMID 19467301)
- [the compound co-treated with perfluoro-n-nonanoic acid] results in increased expression of SLC35F2 mRNA (PMID 33483757)
- [the compound co-treated with perfluorooctane sulfonic acid] results in increased expression of SLC35F2 mRNA (PMID 33483757)
- 3,4,3',4'-tetrachlorobiphenyl inhibits the reaction [the compound results in increased expression of SLC38A2 mRNA] (PMID 19467301)
- 3,4,3',4'-tetrachlorobiphenyl inhibits the reaction [the compound results in increased expression of SLC38A3 mRNA] (PMID 19467301)
- 3,4,3',4'-tetrachlorobiphenyl inhibits the reaction [the compound results in increased expression of SLC38A4 mRNA] (PMID 19467301)
- Rimonabant inhibits the reaction [the compound results in increased expression of SLC39A10 mRNA] (PMID 19030233)
- 3,4,3',4'-tetrachlorobiphenyl inhibits the reaction [the compound results in increased expression of SLC39A14 mRNA] (PMID 19467301)
- Cadmium promotes the reaction [the compound results in increased expression of SLC39A14 mRNA] (PMID 34875320)
- 3,4,3',4'-tetrachlorobiphenyl inhibits the reaction [the compound results in increased expression of SLC39A3 mRNA] (PMID 19467301)
- Rimonabant inhibits the reaction [the compound results in increased expression of SLC39A8 mRNA] (PMID 19030233)
- [the compound co-treated with Dietary Sucrose] results in increased expression of SLC47A1 mRNA (PMID 28433925)
- [caffeic acid phenethyl ester co-treated with the compound] results in decreased expression of SLC51A mRNA (PMID 28223344)
- [the compound co-treated with Streptozocin] results in increased expression of SLC51A mRNA (PMID 29382564)
- [GW 4064 co-treated with the compound] results in decreased expression of SLC51A mRNA (PMID 28223344)
- GW 4064 inhibits the reaction [[caffeic acid phenethyl ester co-treated with the compound] results in decreased expression of SLC51A mRNA] (PMID 28223344)
- [caffeic acid phenethyl ester co-treated with the compound] results in decreased expression of SLC51B mRNA (PMID 28223344)
- [the compound co-treated with Streptozocin] results in increased expression of SLC51B mRNA (PMID 29382564)
- [GW 4064 co-treated with the compound] results in decreased expression of SLC51B mRNA (PMID 28223344)
- GW 4064 inhibits the reaction [[caffeic acid phenethyl ester co-treated with the compound] results in decreased expression of SLC51B mRNA] (PMID 28223344)
- 3,4,3',4'-tetrachlorobiphenyl inhibits the reaction [the compound results in increased expression of SLC5A6 mRNA] (PMID 19467301)
- Diethylhexyl Phthalate inhibits the reaction [[Streptozocin co-treated with the compound] results in increased expression of SLC6A20A mRNA] (PMID 33484791)
- [Streptozocin co-treated with the compound] results in increased expression of SLC6A20A mRNA (PMID 33484791)
- Diethylhexyl Phthalate promotes the reaction [[Streptozocin co-treated with the compound co-treated with Dietary Sugars] results in decreased activity of SLC6A4 protein] (PMID 32303808)
- Diethylhexyl Phthalate promotes the reaction [[Streptozocin co-treated with the compound co-treated with Dietary Sugars] results in decreased expression of SLC6A4 mRNA] (PMID 32303808)
- [Streptozocin co-treated with the compound co-treated with Dietary Sugars] results in decreased activity of SLC6A4 protein (PMID 32303808)
- [Streptozocin co-treated with the compound co-treated with Dietary Sugars] results in decreased expression of SLC6A4 mRNA (PMID 32303808)
- 3,4,3',4'-tetrachlorobiphenyl inhibits the reaction [the compound results in increased expression of SLC6A9 mRNA] (PMID 19467301)
- [the compound co-treated with perfluorooctane sulfonic acid] results in increased expression of SLC6A9 mRNA (PMID 33483757)
- 3,4,3',4'-tetrachlorobiphenyl inhibits the reaction [the compound results in increased expression of SLC7A2 mRNA] (PMID 19467301)
- [the compound co-treated with Choline deficiency] results in increased expression of SLC7A7 mRNA (PMID 29246445)
- [the compound co-treated with Choline deficiency] results in increased expression of SLC7A8 mRNA (PMID 29246445)
- [Fructose co-treated with the compound] results in decreased expression of SLC8A1 mRNA (PMID 28916335)
- troxerutin inhibits the reaction [[Fructose co-treated with the compound] results in decreased expression of SLC8A1 mRNA] (PMID 28916335)
- [the compound co-treated with perfluoro-n-nonanoic acid] results in decreased expression of SLCO1A1 mRNA (PMID 33483757)
- perfluorooctane sulfonic acid promotes the reaction [the compound results in decreased expression of SLCO1A1 mRNA] (PMID 32979393)
- Resveratrol inhibits the reaction [the compound affects the expression of SLCO1A1 mRNA] (PMID 17086191)
- [Streptozocin co-treated with the compound] results in decreased expression of SLCO1A1 mRNA (PMID 29127188)
- [the compound co-treated with Choline deficiency] results in decreased expression of SLCO1A4 mRNA (PMID 29246445)
- [the compound co-treated with perfluoro-n-nonanoic acid] results in decreased expression of SLCO1A4 mRNA (PMID 33483757)
- [the compound co-treated with sodium arsenite] results in increased expression of SLCO1A4 mRNA (PMID 26890134)
- 3,4,3',4'-tetrachlorobiphenyl inhibits the reaction [the compound results in increased expression of SLCO1B2 mRNA] (PMID 19467301)
- [the compound co-treated with Dietary Sucrose] results in increased expression of SLCO1B2 mRNA (PMID 28433925)
- [the compound co-treated with sodium arsenite] results in decreased expression of SLCO1B2 mRNA (PMID 26890134)
- [the compound co-treated with sodium arsenite] results in decreased expression of SLCO2B1 mRNA (PMID 26890134)
- [the compound co-treated with Dietary Sucrose] results in decreased expression of SLMAP protein (PMID 39910959)
- SMAD2 protein affects the susceptibility to the compound (PMID 34582892)
- nuciferine inhibits the reaction [the compound results in increased phosphorylation of SMAD3 protein] (PMID 38006352)
- [Diethylnitrosamine co-treated with the compound] results in increased expression of SMAD4 protein (PMID 30826251)
- 3,4,3',4'-tetrachlorobiphenyl inhibits the reaction [the compound results in increased expression of SMAD9 mRNA] (PMID 19467301)
- 3,4,3',4'-tetrachlorobiphenyl inhibits the reaction [the compound results in increased expression of SMARCA2 mRNA] (PMID 19467301)
- Rimonabant inhibits the reaction [the compound results in increased expression of SMARCA2 mRNA] (PMID 19030233)
- the compound promotes the reaction [Cadmium results in decreased expression of SMC3 mRNA] (PMID 36084736)
- 3,4,3',4'-tetrachlorobiphenyl inhibits the reaction [the compound results in increased expression of SMPD2 mRNA] (PMID 19467301)
- [caffeic acid phenethyl ester co-treated with the compound] results in decreased expression of SMPD3 mRNA (PMID 28223344)
- GW 4064 inhibits the reaction [[caffeic acid phenethyl ester co-treated with the compound] results in decreased expression of SMPD3 mRNA] (PMID 28223344)
- [caffeic acid phenethyl ester co-treated with the compound] results in decreased expression of SMPD4 mRNA (PMID 28223344)
- GW 4064 inhibits the reaction [[caffeic acid phenethyl ester co-treated with the compound] results in decreased expression of SMPD4 mRNA] (PMID 28223344)
- Diethylhexyl Phthalate inhibits the reaction [[Streptozocin co-treated with the compound] results in increased expression of SNCB mRNA] (PMID 33484791)
- [Streptozocin co-treated with the compound] results in increased expression of SNCB mRNA (PMID 33484791)
- SNHG14 affects the reaction [the compound results in increased expression of TNF protein] (PMID 37009739)
- [the compound co-treated with perfluorooctane sulfonic acid] results in decreased expression of SNORA73A mRNA (PMID 33483757)
- [the compound co-treated with perfluorooctane sulfonic acid] results in decreased expression of SNORA73B mRNA (PMID 33483757)
- [the compound co-treated with perfluorooctane sulfonic acid] results in decreased expression of SNORD73A mRNA (PMID 33483757)
- [the compound co-treated with perfluorooctane sulfonic acid] results in decreased expression of SNORD92 mRNA (PMID 33483757)
- [the compound co-treated with Dietary Sucrose] results in decreased expression of SOAT2 mRNA (PMID 28433925)
- eicosapentaenoic acid ethyl ester inhibits the reaction [[Sodium Cholate co-treated with the compound] results in increased expression of SOAT2 mRNA] (PMID 23665937)
- [Sodium Cholate co-treated with the compound] results in increased expression of SOAT2 mRNA (PMID 23665937)
- [the compound co-treated with sodium arsenite] results in decreased expression of SOCS2 mRNA (PMID 28283972)
- [the compound affects the susceptibility to Tetrachlorodibenzodioxin] which results in decreased expression of SOCS3 mRNA (PMID 28774668)
- [the compound co-treated with bisphenol S] affects the expression of SOCS3 mRNA (PMID 27241191)
- Resveratrol inhibits the reaction [the compound results in increased expression of SOCS3 mRNA] (PMID 31881177)
- Resveratrol inhibits the reaction [the compound results in increased expression of SOCS3 protein] (PMID 31881177)
- 2,4-Dichlorophenoxyacetic Acid inhibits the reaction [[Sucrose co-treated with the compound] results in increased expression of SOD1 mRNA] (PMID 37516258)
- bergenin inhibits the reaction [[Streptozocin co-treated with the compound] results in decreased expression of SOD1 protein] (PMID 37482253)
- Chromium inhibits the reaction [the compound results in decreased activity of SOD1 protein] (PMID 20513351)
- [the compound co-treated with Cholesterol, Dietary co-treated with Dietary Sucrose co-treated with Fructose co-treated with Ethanol] results in decreased expression of SOD1 protein (PMID 37271273)
- [the compound co-treated with Streptozocin] results in decreased expression of SOD1 mRNA (PMID 33359794)
- the compound promotes the reaction [Olanzapine results in decreased activity of SOD1 protein] (PMID 37019375)
- Ethanol promotes the reaction [the compound results in decreased expression of SOD1 protein] (PMID 25549548)
- gastrodin inhibits the reaction [the compound results in decreased expression of SOD1 mRNA] (PMID 26634892)
- ginsenoside Rh4 inhibits the reaction [[the compound co-treated with Streptozocin] results in decreased expression of SOD1 mRNA] (PMID 33359794)
- [imidacloprid co-treated with the compound] results in decreased expression of SOD1 mRNA (PMID 33487623)
- Melatonin inhibits the reaction [[Particulate Matter co-treated with the compound] results in decreased expression of SOD1 protein] (PMID 37994397)
- neohesperidin inhibits the reaction [the compound results in decreased expression of SOD1 mRNA] (PMID 32759940)
- nuciferine inhibits the reaction [the compound results in decreased expression of SOD1 protein] (PMID 38006352)
- [Particulate Matter co-treated with the compound] results in decreased expression of SOD1 protein (PMID 37994397)
- [Streptozocin co-treated with the compound] results in decreased expression of SOD1 mRNA (PMID 24707343)
- [Streptozocin co-treated with the compound] results in decreased expression of SOD1 protein (PMID 24707343, 37482253)
- [Sucrose co-treated with the compound] results in increased expression of SOD1 mRNA (PMID 37516258)
- sulforaphane inhibits the reaction [[Streptozocin co-treated with the compound] results in decreased expression of SOD1 mRNA] (PMID 24707343)
- sulforaphane inhibits the reaction [[Streptozocin co-treated with the compound] results in decreased expression of SOD1 protein] (PMID 24707343)
- [the compound co-treated with Dietary Sucrose] results in decreased expression of SOD2 protein (PMID 39910959)
- [the compound co-treated with Streptozocin] results in decreased expression of SOD2 mRNA (PMID 33359794)
- ginsenoside Rh4 inhibits the reaction [[the compound co-treated with Streptozocin] results in decreased expression of SOD2 mRNA] (PMID 33359794)
- [Quercetin co-treated with the compound] results in decreased expression of SOD2 mRNA (PMID 27260466)
- [Resveratrol co-treated with the compound] results in decreased expression of SOD2 mRNA (PMID 27260466)
- [[sodium arsenite results in increased abundance of Arsenic] which co-treated with the compound] results in decreased expression of SOD2 mRNA (PMID 31238026)
- [[sodium arsenite results in increased abundance of Arsenic] which co-treated with the compound] results in decreased expression of SOD2 protein (PMID 31238026)
- [[sodium arsenite results in increased abundance of Arsenic] which co-treated with the compound] results in increased expression of SOD2 protein (PMID 31238026)
- [Thioctic Acid co-treated with the compound] results in decreased expression of SOD2 mRNA (PMID 27260466)
- torularhodin inhibits the reaction [the compound results in increased expression of SORBS1 protein] (PMID 36234935)
- 3,4,3',4'-tetrachlorobiphenyl inhibits the reaction [the compound results in increased expression of SORD mRNA] (PMID 19467301)
- Rimonabant inhibits the reaction [the compound results in increased expression of SPARC mRNA] (PMID 19030233)
- [the compound co-treated with perfluorooctane sulfonic acid] results in increased expression of SPNS2 mRNA (PMID 33483757)
- [Quercetin co-treated with the compound] affects the expression of SPON2 mRNA (PMID 23359794)
- [Diethylhexyl Phthalate co-treated with the compound] results in increased expression of SPP1 mRNA (PMID 34303773)
- [Streptozocin co-treated with the compound co-treated with Diethylhexyl Phthalate] results in decreased expression of SPRR2A1 mRNA (PMID 33484791)
- Diethylhexyl Phthalate inhibits the reaction [[Streptozocin co-treated with the compound] results in increased expression of SPRR2A2 mRNA] (PMID 33484791)
- [Streptozocin co-treated with the compound co-treated with Diethylhexyl Phthalate] results in decreased expression of SPRR2A2 mRNA (PMID 33484791)
- [Streptozocin co-treated with the compound] results in increased expression of SPRR2A2 mRNA (PMID 33484791)
- 3,4,3',4'-tetrachlorobiphenyl inhibits the reaction [the compound results in increased expression of SPRY4 mRNA] (PMID 19467301)
- Rimonabant inhibits the reaction [the compound results in increased expression of SPTBN1 mRNA] (PMID 19030233)
- [caffeic acid phenethyl ester co-treated with the compound] results in decreased expression of SPTLC2 mRNA (PMID 28223344)
- GW 4064 inhibits the reaction [[caffeic acid phenethyl ester co-treated with the compound] results in decreased expression of SPTLC2 mRNA] (PMID 28223344)
- [the compound co-treated with perfluoro-n-nonanoic acid] results in increased expression of SPTLC3 mRNA (PMID 33483757)
- [the compound co-treated with Dietary Sucrose] results in decreased expression of SQLE mRNA (PMID 28433925)
- Anticholesteremic Agents inhibits the reaction [[the compound co-treated with Dietary Sucrose] results in decreased expression of SQSTM1 mRNA] (PMID 28275691)
- [Cholesterol, Dietary co-treated with the compound] results in increased expression of SQSTM1 protein (PMID 30208301)
- [the compound co-treated with Dietary Sucrose] results in decreased expression of SQSTM1 mRNA (PMID 28275691)
- [the compound co-treated with Dietary Sucrose] results in increased expression of SQSTM1 protein (PMID 28275691)
- Escin inhibits the reaction [the compound results in increased expression of SQSTM1 protein] (PMID 36905866)
- Metformin inhibits the reaction [the compound results in increased expression of SQSTM1 protein] (PMID 36592823)
- nuciferine inhibits the reaction [the compound results in decreased expression of SQSTM1 mRNA] (PMID 35755273)
- obeticholic acid inhibits the reaction [the compound results in decreased expression of SQSTM1 protein] (PMID 26655953)
- qidan inhibits the reaction [the compound results in increased expression of SQSTM1 protein] (PMID 36592823)
- trigonelline inhibits the reaction [[Cholesterol, Dietary co-treated with the compound] results in increased expression of SQSTM1 protein] (PMID 30208301)
- [Streptozocin co-treated with the compound] results in decreased expression of SRD5A1 mRNA (PMID 29127188)
- 3-(4-(4-(3-methyl-1-phenyl-1H-pyrazol-5-yl)piperazin-1-yl)pyrrolidin-2-ylcarbonyl)thiazolidine affects the reaction [[the compound co-treated with Sodium Glutamate] affects the expression of SREBF1 mRNA] (PMID 26670228)
- 7,14-dihydroxydocosa-4,8,10,12,16,19-hexaenoic acid inhibits the reaction [the compound results in increased expression of SREBF1 protein modified form] (PMID 29414781)
- acanthoic acid inhibits the reaction [the compound results in increased expression of SREBF1 mRNA] (PMID 31421115)
- acanthoic acid inhibits the reaction [the compound results in increased expression of SREBF1 protein] (PMID 31421115)
- Acrylamide promotes the reaction [the compound results in increased expression of SREBF1 protein] (PMID 30409764)
- aroclor 1260 inhibits the reaction [the compound results in decreased expression of SREBF1 mRNA] (PMID 24998970)
- [azoxystrobin co-treated with the compound] affects the expression of SREBF1 mRNA (PMID 24726979)
- Benzo(a)pyrene promotes the reaction [the compound results in increased expression of SREBF1 mRNA] (PMID 31730885)
- Benzo(a)pyrene promotes the reaction [the compound results in increased expression of SREBF1 protein] (PMID 31730885)
- Bezafibrate inhibits the reaction [the compound results in increased expression of SREBF1 mRNA] (PMID 28554169)
- [bisphenol A co-treated with Tetrachlorodibenzodioxin co-treated with 2,4,5,2',4',5'-hexachlorobiphenyl co-treated with Diethylhexyl Phthalate] affects the reaction [[the compound co-treated with Sucrose] affects the expression of SREBF1 mRNA] (PMID 25909471)
- bisphenol A promotes the reaction [the compound results in increased expression of SREBF1 mRNA] (PMID 33265944)
- [butylbenzyl phthalate co-treated with the compound] results in increased activity of and results in increased localization of SREBF1 protein (PMID 32905190)
- [Cholesterol, Dietary co-treated with the compound] results in increased expression of SREBF1 protein (PMID 30208301)
- Coptidis rhizoma extract inhibits the reaction [the compound results in increased expression of SREBF1 mRNA] (PMID 38103844)
- Coptidis rhizoma extract inhibits the reaction [the compound results in increased expression of SREBF1 protein] (PMID 38103844)
- deoxypodophyllotoxin inhibits the reaction [the compound results in increased expression of SREBF1 protein] (PMID 30148990)
- [the compound co-treated with 5-aminoisoquinolinone] results in decreased expression of SREBF1 mRNA (PMID 27984176)
- [the compound co-treated with aza-(6)-gingerol] results in decreased expression of SREBF1 mRNA (PMID 21851089)
- [the compound co-treated with Cholesterol, Dietary co-treated with Dietary Sucrose co-treated with Fructose co-treated with Ethanol] results in increased expression of SREBF1 protein (PMID 37271273)
- [the compound co-treated with Dietary Sucrose] results in increased expression of SREBF1 mRNA (PMID 21462320, 28275691, 30722647)
- [the compound co-treated with Diethylhexyl Phthalate] results in increased expression of SREBF1 mRNA (PMID 38199361)
- [the compound co-treated with ganoderic acid A] affects the expression of SREBF1 mRNA (PMID 29852127)
- [the compound co-treated with ganoderic acid A] affects the expression of SREBF1 protein (PMID 29852127)
- [the compound co-treated with Lovastatin] affects the expression of SREBF1 mRNA (PMID 29852127)
- [the compound co-treated with N-(oxo-5,6-dihydrophenanthridin-2-yl)-N,N-dimethylacetamide hydrochloride] results in decreased expression of SREBF1 mRNA (PMID 27984176)
- [the compound co-treated with olaparib] results in decreased expression of SREBF1 mRNA (PMID 27984176)
- [the compound co-treated with Sodium Glutamate] affects the expression of SREBF1 mRNA (PMID 26670228)
- [the compound co-treated with Streptozocin] results in decreased expression of SREBF1 mRNA (PMID 33359794)
- [the compound co-treated with Streptozocin] results in increased expression of SREBF1 mRNA (PMID 29988851, 33812996)
- [the compound co-treated with Sucrose] affects the expression of SREBF1 mRNA (PMID 25909471)
- [the compound deficiency co-treated with Ethanol] results in increased expression of SREBF1 protein (PMID 12036955)
- the compound promotes the reaction [Tetrachlorodibenzodioxin results in decreased expression of SREBF1 mRNA] (PMID 27713108)
- [Dietary Sucrose co-treated with the compound co-treated with bisphenol A co-treated with Diethylhexyl Phthalate co-treated with Tetrachlorodibenzodioxin co-treated with 2,4,5,2',4',5'-hexachlorobiphenyl] results in increased expression of SREBF1 mRNA (PMID 30722647)
- Escin inhibits the reaction [the compound results in increased expression of SREBF1 mRNA] (PMID 36905866)
- Escin inhibits the reaction [the compound results in increased expression of SREBF1 protein] (PMID 36905866)
- gastrodin inhibits the reaction [the compound results in increased expression of SREBF1 mRNA] (PMID 26634892)
- ginsenoside Re inhibits the reaction [the compound results in increased expression of SREBF1 mRNA] (PMID 21971952)
- ginsenoside Rh4 inhibits the reaction [[the compound co-treated with Streptozocin] results in decreased expression of SREBF1 mRNA] (PMID 33359794)
- Glucagon analog inhibits the reaction [[the compound co-treated with Streptozocin] results in increased expression of SREBF1 mRNA] (PMID 29988851)
- herbacetin inhibits the reaction [the compound results in increased expression of SREBF1 mRNA] (PMID 29653099)
- imeglimin inhibits the reaction [[NG-Nitroarginine Methyl Ester co-treated with the compound] results in increased expression of SREBF1 mRNA] (PMID 34375928)
- Liraglutide inhibits the reaction [the compound results in increased expression of SREBF1 mRNA] (PMID 35565866)
- naringin inhibits the reaction [the compound results in increased expression of SREBF1 mRNA] (PMID 22198281)
- neohesperidin inhibits the reaction [the compound results in increased expression of SREBF1 mRNA] (PMID 28554169, 32759940)
- [NG-Nitroarginine Methyl Ester co-treated with the compound] results in increased expression of SREBF1 mRNA (PMID 34375928)
- N-(oxo-5,6-dihydrophenanthridin-2-yl)-N,N-dimethylacetamide hydrochloride inhibits the reaction [[the compound co-treated with Dietary Sucrose] results in increased expression of SREBF1 mRNA] (PMID 31273855)
- N-(oxo-5,6-dihydrophenanthridin-2-yl)-N,N-dimethylacetamide hydrochloride promotes the reaction [the compound results in increased expression of SREBF1 mRNA] (PMID 30165350)
- nuciferine inhibits the reaction [the compound results in increased expression of SREBF1 mRNA] (PMID 35565866, 35755273)
- [perfluorooctanoic acid co-treated with the compound] results in increased expression of SREBF1 mRNA (PMID 30711707)
- Plant Extracts inhibits the reaction [the compound results in increased expression of SREBF1 mRNA] (PMID 30713255)
- puerarin inhibits the reaction [[the compound co-treated with Dietary Sucrose] results in increased expression of SREBF1 mRNA] (PMID 31273855)
- Quercetin inhibits the reaction [[the compound co-treated with Dietary Sucrose] results in increased expression of SREBF1 mRNA] (PMID 21462320)
- Quercetin inhibits the reaction [the compound results in increased expression of SREBF1 mRNA] (PMID 24025686)
- [Resveratrol co-treated with the compound] results in decreased expression of SREBF1 mRNA (PMID 24985011)
- tectorigenin inhibits the reaction [the compound results in increased expression of SREBF1 mRNA] (PMID 35390440)
- tectorigenin inhibits the reaction [the compound results in increased expression of SREBF1 protein] (PMID 35390440)
- [testosterone 17 beta-cypionate co-treated with the compound] results in increased expression of SREBF1 mRNA (PMID 29704577)
- [Tetrachlorodibenzodioxin co-treated with bisphenol A co-treated with 2,4,5,2',4',5'-hexachlorobiphenyl co-treated with Diethylhexyl Phthalate] inhibits the reaction [the compound results in increased expression of SREBF1 mRNA] (PMID 23756648)
- Tetrachlorodibenzodioxin promotes the reaction [the compound results in decreased expression of SREBF1 mRNA] (PMID 27713108)
- Thymol inhibits the reaction [the compound results in increased expression of SREBF1 protein] (PMID 26680107)
- trigonelline inhibits the reaction [[Cholesterol, Dietary co-treated with the compound] results in increased expression of SREBF1 protein] (PMID 30208301)
- Anticholesteremic Agents inhibits the reaction [[the compound co-treated with Dietary Sucrose] results in decreased expression of SREBF2 mRNA] (PMID 28275691)
- [the compound co-treated with Dietary Sucrose] results in decreased expression of SREBF2 mRNA (PMID 28275691, 28433925)
- [the compound co-treated with ganoderic acid A] affects the expression of SREBF2 mRNA (PMID 29852127)
- [the compound co-treated with ganoderic acid A] affects the expression of SREBF2 protein (PMID 29852127)
- [the compound co-treated with Lovastatin] affects the expression of SREBF2 mRNA (PMID 29852127)
- herbacetin inhibits the reaction [the compound results in increased expression of SREBF2 mRNA] (PMID 29653099)
- [imidacloprid co-treated with the compound] results in increased expression of SREBF2 mRNA (PMID 33487623)
- obeticholic acid inhibits the reaction [the compound results in increased expression of SREBF2 mRNA] (PMID 26655953)
- Rimonabant inhibits the reaction [the compound results in increased expression of SRP72 mRNA] (PMID 19030233)
- omaveloxolone analog promotes the reaction [[Streptozocin co-treated with the compound] results in increased expression of SRXN1 mRNA] (PMID 32410268)
- omaveloxolone promotes the reaction [[Streptozocin co-treated with the compound] results in increased expression of SRXN1 mRNA] (PMID 32410268)
- [Streptozocin co-treated with the compound] results in increased expression of SRXN1 mRNA (PMID 32410268)
- 3,4,3',4'-tetrachlorobiphenyl inhibits the reaction [the compound results in increased expression of ST3GAL5 mRNA] (PMID 19467301)
- Rimonabant inhibits the reaction [the compound results in increased expression of ST3GAL6 mRNA] (PMID 19030233)
- [Streptozocin co-treated with the compound co-treated with Diethylhexyl Phthalate] results in increased expression of STAG3 mRNA (PMID 33484791)
- [the compound co-treated with Dietary Sucrose] results in decreased expression of STARD4 mRNA (PMID 28433925)
- 3,4,3',4'-tetrachlorobiphenyl inhibits the reaction [the compound results in increased expression of STARD5 mRNA] (PMID 19467301)
- [Cadmium co-treated with the compound] results in increased phosphorylation of STAT1 protein (PMID 34998821)
- [bardoxolone methyl co-treated with the compound] results in decreased expression of STAT3 protein (PMID 25637688)
- bardoxolone methyl inhibits the reaction [the compound results in increased expression of STAT3 protein] (PMID 27417254)
- [bisphenol A co-treated with the compound] results in increased expression of STAT3 mRNA (PMID 23493373)
- lactucin affects the reaction [the compound affects the phosphorylation of STAT3 protein] (PMID 32023857)
- Resveratrol inhibits the reaction [the compound results in increased phosphorylation of STAT3 protein] (PMID 31881177)
- torularhodin inhibits the reaction [the compound results in increased expression of STAT3 protein] (PMID 36234935)
- Rimonabant inhibits the reaction [the compound results in decreased expression of STAT6 mRNA] (PMID 30910812)
- the compound promotes the reaction [Lead results in increased expression of STEAP4 mRNA] (PMID 34742682)
- Lead promotes the reaction [the compound results in increased expression of STEAP4 mRNA] (PMID 34742682)
- 3,4,3',4'-tetrachlorobiphenyl inhibits the reaction [the compound results in increased expression of STIM2 mRNA] (PMID 19467301)
- Rimonabant inhibits the reaction [the compound results in increased expression of STIM2 mRNA] (PMID 19030233)
- acanthoic acid inhibits the reaction [the compound results in increased phosphorylation of STK11 protein] (PMID 31421115)
- Folic Acid inhibits the reaction [the compound results in decreased phosphorylation of STK11 protein] (PMID 26400185)
- Cadmium promotes the reaction [the compound results in decreased expression of STRA8 protein] (PMID 36084736)
- the compound promotes the reaction [Cadmium results in decreased expression of STRA8 mRNA] (PMID 36084736)
- the compound promotes the reaction [Cadmium results in decreased expression of STRA8 protein] (PMID 36084736)
- Melatonin inhibits the reaction [[Particulate Matter co-treated with the compound] results in decreased expression of STRA8 protein] (PMID 37994397)
- [Particulate Matter co-treated with the compound] results in decreased expression of STRA8 protein (PMID 37994397)
- Rimonabant inhibits the reaction [the compound results in decreased expression of STRN4 mRNA] (PMID 19030233)
- imeglimin inhibits the reaction [[NG-Nitroarginine Methyl Ester co-treated with the compound] results in decreased expression of STUB1 mRNA] (PMID 34375928)
- [NG-Nitroarginine Methyl Ester co-treated with the compound] results in decreased expression of STUB1 mRNA (PMID 34375928)
- 3,4,3',4'-tetrachlorobiphenyl inhibits the reaction [the compound results in increased expression of SUCLG1 mRNA] (PMID 19467301)

Compound: Dietary Fats (MeSH D004041)
